Pathway figure: Regulation of genes in the JAK/STAT signaling pathway
Paper: The transcriptome of a complete episode of acute otitis media. Michelle Hernandez, et al. BMC Genomics. 2015;16(1):259. PMC4394589, Figure 5
Automatic matches of the figure's words to Homo sapiens gene names (unchecked): SOCS4, SOCS1, SOCS5, SOCS2, SOCS3, SOCS7, CAV1, PIAS1, JAK1, JAK2, PIAS3, IL6, IL6ST, JAK3, STAT1, TYK2, STAT2, STAT3, STAT4, STAT5A, IFNAR1, IFNA2, IFNA5, IFNA10, IFNA8, IFNA13, IFNA6, IFNA4, IFNA14, IFNA7, STAT6, IFNAR2, IFNGR1, IFNGR2, PTPN1, PTPN6

Caption: Regulation of genes in the JAK/STAT signaling pathway. Diagrammatic representation of responses for genes involved in JAK/STAT signaling. For each gene, expression has been represented relative to 0 h across the course of AOM, from 3 h to 7d; with white representing no change, red: up-regulation and green: down-regulation. The degree of regulation is indicated by color intensity. Both proinflammatory and anti-inflammatory signaling genes are regulated with similar kinetics. An exception is the STAT inhibitor CAV1, which is down-regulated early in AOM.
